Organism: Nitratiruptor sp. (strain SB155-2)

Sub-pathway: D-alanine from L-alanine
Step 1 of 1: Alanine racemase, gene alr (NIS_0355), UniProt A6Q1W0, EC 5.1.1.1
  L-alanine = D-alanine [RHEA:20249]
  Cofactors: pyridoxal 5'-phosphate
  Evidence for the pathway: by sequence model

Pathway: D-alanine biosynthesis (amino-acid biosynthesis) in Nitratiruptor sp. (strain SB155-2).
